Organism: Escherichia coli K-12 MG1655
EC: 2.7.2.15
General function: Involved in kinase activity
Specific function: ATP + propanoate = ADP + propanoyl phosphate

## Reactions
Adenosine diphosphate + propanoyl phosphate + ADP + Propanoyl phosphate => Adenosine triphosphate + Propionic acid

## Metabolites
Acetic acid; Acetylphosphate; Adenosine triphosphate; ADP; Propanoyl phosphate; Propionic acid

## Gene Ontology
Component: cell part; intracellular
Function: catalytic activity; kinase activity; phosphotransferase activity, carboxyl group as acceptor; transferase activity; transferase activity, transferring phosphorus-containing groups
Process: cellular metabolic process; metabolic process; organic acid metabolic process; phosphate metabolic process; phosphorus metabolic process; phosphorylation

## References
PMID 9278503, PMID 3053659, PMID 8226682, PMID 16738553, PMID 9484901, PMID 2660107

Protein: Propionate kinase (tdcD, b3115, UniProt P11868)